References for The Firmicute Prophage XhlA Holin (XhlA) Family (TC 1.E.65)
============================================================

Krogh, S., S.T. Jørgensen, and K.M. Devine. (1998). Lysis genes of the Bacillus subtilis defective prophage PBSX. J. Bacteriol. 180: 2110-2117.